# POFUT1
Type: protein
Organism: Homo sapiens
Identifier: Q9H488
Protein name: GDP-fucose protein O-fucosyltransferase 1

Targets:
POFUT1 up-regulates NOTCH (protein family) by binding. PMID 12909620
POFUT1 up-regulates NOTCH1 by binding. PMID 12909620